Organism: Homo sapiens

Regulation collected from pathway and interaction resources:
1. Signalling regulators without a cited paper, each acts on [this complex]: NODAL [CellPhoneDB]

Intercellular roles and location: cell surface, plasma membrane, receptor, transmembrane

Target: ACVR1B+ACVR2B+CRIPTO
Identifier: complex of P13385_P36896_Q13705